alpha-D-Kdo-(2->6)-4'-dephospho-1-PEtN-lipid A (H. pylori) (cpd46746) in ModelSEED biochemistry

formula C122H229N3O29P, charge -1, mass 2233.128; SMILES CCCCCCCCCCCCCCCCCC(=O)O[C@H](CCCCCCCCCCCCC)CC(=O)N[C@H]1[C@H](OC[C@H]2O[C@H](OP(=O)([O-])OCC[NH3+])[C@H](NC(=O)C[C@H](O)CCCCCCCCCCCCCCC)[C@@H](OC(=O)C[C@H](O)CCCCCCCCCCCCC)[C@@H]2O)O[C@H](CO[C@]2(C(=O)[O-])C[C@@H](O)[C@@H](O)[C@@H]([C@H](O)CO)O2)[C@@H](O)[C@@H]1OC(=O)C[C@@H](CCCCCCCCCCCCCCC)OC(=O)CCCCCCCCCCCCC; InChIKey KHBZRBJGXYTPKO-SLCGTEGASA-M

MetaCyc CPD2DNV-12

Formed in:
- H2O + alpha-D-Kdo-(2->6)-PEtN-lipid A (H. pylori) => Phosphate + alpha-D-Kdo-(2->6)-4'-dephospho-1-PEtN-lipid A (H. pylori) (rxn57402)
Consumed in:
- H2O + alpha-D-Kdo-(2->6)-4'-dephospho-1-PEtN-lipid A (H. pylori) => H+ + alpha-D-Kdo-(2->6)-tetra-acylated lipid A (H. pylori) + (3R)-3-(tetradecanoyloxy)octadecanoate (rxn59164)